dechlorane plus
Eisenia fetida, Comparative Toxicogenomics Database, MeSH C526360

Dechlorane plus affects the activity of protein:
- ACHE (PMID 24751489)

Effects on cell and tissue processes:
- dechlorane plus results in increased cellular defense response (PMID 24751489)
- dechlorane plus affects regulation of superoxide dismutase activity (PMID 24751489)
